Protein: wee1
Organism: Schizosaccharomyces pombe
Source: Gene Ontology annotations (PomBase)
Regulator gene: SPCC18B5.03, protein kinase Wee1

Targets (2):
- wee1 (SPCC18B5.03), protein kinase Wee1: target of protein serine/threonine kinase activity, direct assay, PMID 7681363; target of protein serine/threonine kinase activity, direct assay, PMID 8256510; target of protein tyrosine kinase activity, direct assay, PMID 1825699; target of protein tyrosine kinase activity, direct assay, PMID 8256510
- cdc2 (SPBC11B10.09), cyclin-dependent protein kinase Cdk1/Cdc2: target of protein serine/threonine kinase activity, direct assay, during or as part of mitotic G2 DNA damage checkpoint signaling, PMID 9034337; target of protein tyrosine kinase activity, direct assay, during or as part of negative regulation of G2/M transition of mitotic cell cycle, PMID 1372994
